Ligand: cellular communication network factor 3
Type: peptide

Targets:
integrin α5β1 [ITGA5|ITGB1] (binding; pKd 7.3; human; PMID 12695522)
integrin αVβ3 [ITGAV|ITGB3] (binding; pKd 8.0; human; PMID 12695522)